# PDHK1

Organism: Homo sapiens
Source: Phospho.ELM

Substrates and sites (1):
- PDHA1 (pyruvate dehydrogenase E1 subunit alpha 1): S293 ELQTYRYHGHSMSDPGVSYRT; S300 HGHSMSDPGVSYRTREEIQEV; PMID 11486000, 16436377
